Nutrient-Based Cellular Model to Characterize Acetylation-Dependent Protein-Protein Interactions
A Nutrient-Based Cellular Model to Characterize Acetylation-Dependent Protein-Protein Interactions. Jérémy Loehr, et al. Front Mol Biosci. 2022;9:831758. PMC8984119, F1

Acetyl-CoA metabolism and its role in Kac signaling. Simplified metabolic pathways contributing to Kac generation (left). In the absence of ACLY (right), the ACSS2 pathway can overcome the need for ACLY if sufficient acetate is available. Abbreviations: ATP-citrate synthase (ACLY), acetyl-coenzyme A synthetase (ACSS2), lysine acetyltransferase (KAT), pyruvate dehydrogenase complex (PDC).

Candidate Homo sapiens genes, from OCR of the figure and alias matching: PDC, ACSS2, ACLY
